Sulforaphane-Nrf2-GSTM1 pathway in the prevention of kidney disease progression: Gene - diet interaction
GSTM1 Gene, Diet, and Kidney Disease: Implication for Precision Medicine? Recent Advances in Hypertension. Thu H. Le. Hypertension. ;78(4):936-945. PMC8429127, F1

Glucoraphanine in cruciferous vegetables is hydrolyzed to sulforaphane by myrosinase or by gut microbiome. Sulforaphane inhibits the KEAP-1 mediated degradation of Nrf2, allowing Nrf2 to migrate from the cell cytoplasm into the nucleus where it binds to the antioxidant responsive element in the promoter regions of Nrf2 target genes, including GSTM1, thereby increasing their transcription, and hence their activities. The result is a decrease in reactive oxygen species (ROS), reactive aldehydes (RAs), and factors involved in inflammation and kidney injury. In a disease state such as hypertensive kidney disease, those homozygous for the GSTM1 active allele (GSTM1+) have decreased risk of kidney disease progression through the activation of GSTM1 enzyme. While those carrying the GSTM1 null allele (GSTM1(0)) may be at higher risk of disease progression, they could be protected due to increased bioavailability of sulforaphane to enhance Nrf2-mediated transcription of other antioxidant genes.Figure was modified from Reference # .Image of cruciferous vegetables taken from https://www.eatright.org/food/vitamins-and-supplements/nutrient-rich-foods/the-beginners-guide-to-cruciferous-vegetablesImage of the kidney taken from https://www.nephrologyspecialistsoftulsa.com/chronic-kidney-disease.php

Candidate Homo sapiens genes, from OCR of the figure and alias matching: GSTM1, KEAP1, AKR1C1, NQO1
